One subsystem of iY75_1357, a genome-scale metabolic model of Escherichia coli str. K-12 substr. W3110: 336 reactions and 243 genes (part 1 of 2).

reaction | equation | compartment | EC | gene rule | PMID
Hypoxanthine transport (periplasm) | Hypoxanthine [periplasm] ⇌ Hypoxanthine [cytosol] | several | - | - | -
2-Acyl-sn-glycero-3-phosphatidate (n-C12:0) transporter via facilitated diffusion (periplasm) | 2-dodecanoyl-sn-glycerol 3-phosphate [periplasm] → 2-dodecanoyl-sn-glycerol 3-phosphate [cytosol] | several | - | Y7U_RS14735 | -
2-Acyl-sn-glycero-3-phosphatidate (n-C14:0) transporter via facilitated diffusion (periplasm) | 2-tetradecanoyl-sn-glycerol 3-phosphate [periplasm] → 2-tetradecanoyl-sn-glycerol 3-phosphate [cytosol] | several | - | Y7U_RS14735 | -
2-Acyl-sn-glycero-3-phosphatidate (n-C14:1) transporter via facilitated diffusion (periplasm) | 2-tetradec-7-enoyl-sn-glycerol 3-phosphate [periplasm] → 2-tetradec-7-enoyl-sn-glycerol 3-phosphate [cytosol] | several | - | Y7U_RS14735 | -
2-Acyl-sn-glycero-3-phosphatidate (n-C16:0) transporter via facilitated diffusion (periplasm) | 2-hexadecanoyl-sn-glycerol 3-phosphate [periplasm] → 2-hexadecanoyl-sn-glycerol 3-phosphate [cytosol] | several | - | Y7U_RS14735 | -
2-Acyl-sn-glycero-3-phosphatidate (n-C16:1) transporter via facilitated diffusion (periplasm) | 2-hexadec-9-enoyl-sn-glycerol 3-phosphate [periplasm] → 2-hexadec-9-enoyl-sn-glycerol 3-phosphate [cytosol] | several | - | Y7U_RS14735 | -
2-Acyl-sn-glycero-3-phosphatidate (n-C18:0) transporter via facilitated diffusion (periplasm) | 2-octadecanoyl-sn-glycerol 3-phosphate [periplasm] → 2-octadecanoyl-sn-glycerol 3-phosphate [cytosol] | several | - | Y7U_RS14735 | -
2-Acyl-sn-glycero-3-phosphatidate (n-C18:1) transporter via facilitated diffusion (periplasm) | 2-octadec-11-enoyl-sn-glycerol 3-phosphate [periplasm] → 2-octadec-11-enoyl-sn-glycerol 3-phosphate [cytosol] | several | - | Y7U_RS14735 | -
2-Acyl-sn-glycero-3-phosphoethanolamine (n-C12:0) transporter via facilitated diffusion (periplasm) | 2-Acyl-sn-glycero-3-phosphoethanolamine (n-C12:0) [periplasm] → 2-Acyl-sn-glycero-3-phosphoethanolamine (n-C12:0) [cytosol] | several | - | Y7U_RS14735 | -
1,2 diacylglycerol transport via flipping (periplasm to cytoplasm, n-C12:0) | 1,2-Diacyl-sn-glycerol (didodecanoyl, n-C12:0) [periplasm] → 1,2-Diacyl-sn-glycerol (didodecanoyl, n-C12:0) [cytosol] | several | - | - | -
1,2 diacylglycerol transport via flipping (periplasm to cytoplasm, n-C14:0) | 1,2-Diacyl-sn-glycerol (ditetradecanoyl, n-C14:0) [periplasm] → 1,2-Diacyl-sn-glycerol (ditetradecanoyl, n-C14:0) [cytosol] | several | - | - | -
1,2 diacylglycerol transport via flipping (periplasm to cytoplasm, n-C14:1) | 1,2-Diacyl-sn-glycerol (ditetradec-7-enoyl, n-C14:1) [periplasm] → 1,2-Diacyl-sn-glycerol (ditetradec-7-enoyl, n-C14:1) [cytosol] | several | - | - | -
1,2 diacylglycerol transport via flipping (periplasm to cytoplasm, n-C16:0) | 1,2-Diacyl-sn-glycerol (dihexadecanoyl, n-C16:0) [periplasm] → 1,2-Diacyl-sn-glycerol (dihexadecanoyl, n-C16:0) [cytosol] | several | - | - | -
1,2 diacylglycerol transport via flipping (periplasm to cytoplasm, n-C16:1) | 1,2-Diacyl-sn-glycerol (dihexadec-9-enoyl, n-C16:1) [periplasm] → 1,2-Diacyl-sn-glycerol (dihexadec-9-enoyl, n-C16:1) [cytosol] | several | - | - | -
1,2 diacylglycerol transport via flipping (periplasm to cytoplasm, n-C18:0) | 1,2-Diacyl-sn-glycerol (dioctadecanoyl, n-C18:0) [periplasm] → 1,2-Diacyl-sn-glycerol (dioctadecanoyl, n-C18:0) [cytosol] | several | - | - | -
1,2 diacylglycerol transport via flipping (periplasm to cytoplasm, n-C18:1) | 1,2-Diacyl-sn-glycerol (dioctadec-11-enoyl, n-C18:1) [periplasm] → 1,2-Diacyl-sn-glycerol (dioctadec-11-enoyl, n-C18:1) [cytosol] | several | - | - | -
(R)-Propane-1,2-diol facilitated transport (periplasm) | (R)-Propane-1,2-diol [periplasm] ⇌ (R)-Propane-1,2-diol [cytosol] | several | - | - | -
(S)-Propane-1,2-diol facilitated transport (periplasm) | (S)-Propane-1,2-diol [periplasm] ⇌ (S)-Propane-1,2-diol [cytosol] | several | - | - | -
2,3-diaminopropionate transport in via proton symport | 2,3-diaminopropionate [periplasm] + H+ [periplasm] → 2,3-diaminopropionate [cytosol] + H+ [cytosol] | several | - | - | -
Biotin transport via proton symport (periplasm) | Biotin [periplasm] + H+ [periplasm] → Biotin [cytosol] + H+ [cytosol] | several | - | - | -
1,4-alpha-D-glucan transport via ABC system (periplasm) | 1,4-alpha-D-glucan [periplasm] + ATP [cytosol] + H2O [cytosol] → 1,4-alpha-D-glucan [cytosol] + ADP [cytosol] + H+ [cytosol] + Phosphate [cytosol] | several | - | malE [Y7U_RS20965] and malF [Y7U_RS20960] and malG [Y7U_RS20955] and Y7U_RS20975 | -
3-hydroxypropionate transport via proton symport (periplasm) | 3-Hydroxypropanoate [cytosol] + H+ [cytosol] → 3-Hydroxypropanoate [periplasm] + H+ [periplasm] | several | - | - | -
5-Methylthio-D-ribose transport via proton symport (periplasm) | 5-Methylthio-D-ribose [cytosol] + H+ [cytosol] → 5-Methylthio-D-ribose [periplasm] + H+ [periplasm] | several | - | - | -
Acetaldehyde reversible transport (periplasm) | Acetaldehyde [periplasm] ⇌ Acetaldehyde [cytosol] | several | - | none (spontaneous) | -
Acetoacetate transport via proton symport  (periplasm) | Acetoacetate [periplasm] + H+ [periplasm] ⇌ Acetoacetate [cytosol] + H+ [cytosol] | several | - | Y7U_RS11640 | -
N-Acetyl-D-glucosamine transport via PEP:Pyr PTS  (periplasm) | N-Acetyl-D-glucosamine [periplasm] + Phosphoenolpyruvate [cytosol] → N-Acetyl-D-glucosamine 6-phosphate [cytosol] + Pyruvate [cytosol] | several | - | (Y7U_RS12650 and Y7U_RS05745 and Y7U_RS12640 and Y7U_RS12645) or (Y7U_RS03510 and Y7U_RS12640 and Y7U_RS12645) | -
Pyruvate reversible transport via proton symport (periplasm) | H+ [periplasm] + Pyruvate [periplasm] ⇌ H+ [cytosol] + Pyruvate [cytosol] | several | - | - | -
N-acetyl-D-mannosamine transport via PTS  (periplasm) | N-Acetyl-D-mannosamine [periplasm] + Phosphoenolpyruvate [cytosol] → N-Acetyl-D-mannosamine 6-phosphate [cytosol] + Pyruvate [cytosol] | several | - | Y7U_RS09525 and Y7U_RS09530 and Y7U_RS09535 and Y7U_RS12640 and Y7U_RS12645 | -
N-acetylmuramate transport via PEP:Pyr PTS (periplasm) | N-Acetylmuramate [periplasm] + Phosphoenolpyruvate [cytosol] → N-acetylmuramate 6-phosphate [cytosol] + Pyruvate [cytosol] | several | - | Y7U_RS12650 and murP [Y7U_RS12710] and Y7U_RS12640 and Y7U_RS12645 | -
5-Dehydro-D-gluconate transport via proton symport, reversible (periplasm) | 5-Dehydro-D-gluconate [periplasm] + H+ [periplasm] ⇌ 5-Dehydro-D-gluconate [cytosol] + H+ [cytosol] | several | - | Y7U_RS22170 | -
N-acetylneuraminate proton symport (periplasm) | N-Acetylneuraminate [periplasm] + H+ [periplasm] → N-Acetylneuraminate [cytosol] + H+ [cytosol] | several | - | Y7U_RS16700 | -
Acetate reversible transport via proton symport (periplasm) | Acetate [periplasm] + H+ [periplasm] ⇌ Acetate [cytosol] + H+ [cytosol] | several | - | - | -
Na+/Acetate symport (periplasm) | Acetate [periplasm] + Sodium [periplasm] → Acetate [cytosol] + Sodium [cytosol] | several | - | actP [Y7U_RS21145] | -
O-Acetyl-L-serine export via facilitated transport | O-Acetyl-L-serine [cytosol] → O-Acetyl-L-serine [periplasm] | several | - | Y7U_RS13455 or Y7U_RS08050 | -
L-alanine transport in via proton symport (periplasm) | L-Alanine [periplasm] + H+ [periplasm] ⇌ L-Alanine [cytosol] + H+ [cytosol] | several | - | - | -
Adenine transport via proton symport (reversible) (periplasm) | Adenine [periplasm] + H+ [periplasm] ⇌ Adenine [cytosol] + H+ [cytosol] | several | - | Y7U_RS18845 or Y7U_RS18480 | -
Adenosine transport in via proton symport (periplasm) | Adenosine [periplasm] + H+ [periplasm] ⇌ Adenosine [cytosol] + H+ [cytosol] | several | - | Y7U_RS12590 | -
Adenosine transport in via proton symport (periplasm) | Adenosine [periplasm] + H+ [periplasm] → Adenosine [cytosol] + H+ [cytosol] | several | - | Y7U_RS15380 or Y7U_RS12520 | -
2-oxoglutarate reversible transport via symport (periplasm) | 2-Oxoglutarate [periplasm] + H+ [periplasm] ⇌ 2-Oxoglutarate [cytosol] + H+ [cytosol] | several | - | Y7U_RS13505 | -
D-alanyl-D-alanine (DalaDala) transport via ABC system (periplasm) | D-Alanyl-D-alanine [periplasm] + ATP [cytosol] + H2O [cytosol] → ADP [cytosol] + D-Alanyl-D-alanine [cytosol] + H+ [cytosol] + Phosphate [cytosol] | several | - | (Y7U_RS07810 and Y7U_RS07805 and Y7U_RS07800 and Y7U_RS07795 and Y7U_RS07790) or (Y7U_RS19430 and Y7U_RS19440 and Y7U_RS19445 and dppD [Y7U_RS19450] and dppF [Y7U_RS19455]) | -
Adenosylcobalamin transport via ABC system (periplasm) | Adenosylcobalamin [periplasm] + ATP [cytosol] + H2O [cytosol] → Adenosylcobalamin [cytosol] + ADP [cytosol] + H+ [cytosol] + Phosphate [cytosol] | several | - | Y7U_RS08970 and Y7U_RS08960 and Y7U_RS00805 | -
L-alanine transport in via proton symport (periplasm) | L-Alanine [periplasm] + H+ [periplasm] → L-Alanine [cytosol] + H+ [cytosol] | several | - | Y7U_RS21895 | -
L-alanine transport via ABC system (periplasm) | L-Alanine [periplasm] + ATP [cytosol] + H2O [cytosol] → ADP [cytosol] + L-Alanine [cytosol] + H+ [cytosol] + Phosphate [cytosol] | several | - | livF [Y7U_RS19935] and livG [Y7U_RS19930] and Y7U_RS19920 and Y7U_RS19900 and livM [Y7U_RS19925] | -
L-alanine transport in via sodium symport (periplasm) | L-Alanine [periplasm] + Sodium [periplasm] → L-Alanine [cytosol] + Sodium [cytosol] | several | - | Y7U_RS00040 | -
Allantoin transport in via proton symport (periplasm) | Allantoin [periplasm] + H+ [periplasm] ⇌ Allantoin [cytosol] + H+ [cytosol] | several | - | Y7U_RS02615 | -
D-allose transport via ABC system (periplasm) | D-Allose [periplasm] + ATP [cytosol] + H2O [cytosol] → ADP [cytosol] + D-Allose [cytosol] + H+ [cytosol] + Phosphate [cytosol] | several | - | Y7U_RS21260 and Y7U_RS21265 and Y7U_RS21255 | -
L-asparagine transport via ABC system (periplasm) | L-Asparagine [periplasm] + ATP [cytosol] + H2O [cytosol] → ADP [cytosol] + L-Asparagine [cytosol] + H+ [cytosol] + Phosphate [cytosol] | several | - | - | -
L-asparagine reversible transport via proton symport (periplasm) | L-Asparagine [periplasm] + H+ [periplasm] ⇌ L-Asparagine [cytosol] + H+ [cytosol] | several | - | Y7U_RS07645 | -
L-aspartate transport in via proton symport (periplasm) | L-Aspartate [periplasm] + H+ [periplasm] ⇌ L-Aspartate [cytosol] + H+ [cytosol] | several | - | - | -
Arbutin transport via PEP:Pyr PTS (periplasm) | Arbutin [periplasm] + Phosphoenolpyruvate [cytosol] → Arbutin 6-phosphate [cytosol] + Pyruvate [cytosol] | several | - | (Y7U_RS18440 and Y7U_RS12640 and Y7U_RS12645) or (Y7U_RS14110 and Y7U_RS12640 and Y7U_RS12645) | -
Beta-alanine transport in via proton symport (periplasm) | Beta-Alanine [periplasm] + H+ [periplasm] → Beta-Alanine [cytosol] + H+ [cytosol] | several | - | Y7U_RS21895 | -
L-ascorbate transport via PEP:Pyr PTS (periplasm) | L-Ascorbate [periplasm] + Phosphoenolpyruvate [cytosol] → L-ascorbate-6-phosphate [cytosol] + Pyruvate [cytosol] | several | - | Y7U_RS12640 and Y7U_RS12645 and Y7U_RS21825 and Y7U_RS21820 and Y7U_RS21815 | -
Arsenite efflux via ATP hydrolysis (periplasm) | Arsenite [cytosol] + ATP [cytosol] + H2O [cytosol] → ADP [cytosol] + Arsenite [periplasm] + H+ [cytosol] + Phosphate [cytosol] | several | 3.6.3.16 | Y7U_RS19670 | -
Aspartate transport via proton symport (2 H) (periplasm) | L-Aspartate [periplasm] + 2 H+ [periplasm] → L-Aspartate [cytosol] + 2 H+ [cytosol] | several | - | Y7U_RS19525 | -
L-aspartate transport via ABC system (periplasm) | L-Aspartate [periplasm] + ATP [cytosol] + H2O [cytosol] → ADP [cytosol] + L-Aspartate [cytosol] + H+ [cytosol] + Phosphate [cytosol] | several | 3.6.3.21 | Y7U_RS03410 and Y7U_RS03405 and Y7U_RS03400 and artP [Y7U_RS03395] | -
L-aspartate transport in via proton symport (periplasm) | L-Aspartate [periplasm] + H+ [periplasm] → L-Aspartate [cytosol] + H+ [cytosol] | several | - | Y7U_RS21195 | -
L-asparate transport via proton symport (3 H) (periplasm) | L-Aspartate [periplasm] + 3 H+ [periplasm] → L-Aspartate [cytosol] + 3 H+ [cytosol] | several | - | Y7U_RS21530 or Y7U_RS21445 | -
Cobinamide transport via ABC system (uptake, periplasm) | ATP [cytosol] + Cobinamide [periplasm] + H2O [cytosol] → ADP [cytosol] + Cobinamide [cytosol] + H+ [cytosol] + Phosphate [cytosol] | several | 3.6.3.33 | Y7U_RS08970 and Y7U_RS08960 and Y7U_RS00805 | -
Aerobactin transport via ABC system (periplasm) | Aerobactin [periplasm] + ATP [cytosol] + H2O [cytosol] → ADP [cytosol] + Aerobactin [cytosol] + H+ [cytosol] + Phosphate [cytosol] | several | - | Y7U_RS00780 and Y7U_RS00770 and Y7U_RS00775 | -
Butyrate transport via proton symport, reversible (periplasm) | Butyrate (n-C4:0) [periplasm] + H+ [periplasm] ⇌ Butyrate (n-C4:0) [cytosol] + H+ [cytosol] | several | - | Y7U_RS11640 | -
Chitobiose transport via PEP:Pyr PTS (periplasm) | N,N'-diacetylchitobiose [periplasm] + Phosphoenolpyruvate [cytosol] → Diacetylchitobiose-6-phosphate [cytosol] + Pyruvate [cytosol] | several | - | Y7U_RS12645 | -
Cob(1)alamin transport via ABC system (periplasm) | ATP [cytosol] + Cob(I)alamin [periplasm] + H2O [cytosol] → ADP [cytosol] + Cob(I)alamin [cytosol] + H+ [cytosol] + Phosphate [cytosol] | several | 3.6.3.33 | Y7U_RS08970 and Y7U_RS08960 and Y7U_RS00805 | -
D-cysteine uptake via ABC system (periplasm) | ATP [cytosol] + D-Cysteine [periplasm] + H2O [cytosol] → ADP [cytosol] + D-Cysteine [cytosol] + H+ [cytosol] + Phosphate [cytosol] | several | - | - | -
L-Cysteinylglycine (Cys-Gly) transport via ABC system (periplasm) | ATP [cytosol] + Cys Gly [periplasm] + H2O [cytosol] → ADP [cytosol] + Cys Gly [cytosol] + H+ [cytosol] + Phosphate [cytosol] | several | - | Y7U_RS19430 and Y7U_RS19440 and Y7U_RS19445 and dppD [Y7U_RS19450] and dppF [Y7U_RS19455] | -
Cytidine transport in via proton symport (periplasm) | Cytidine [periplasm] + H+ [periplasm] → Cytidine [cytosol] + H+ [cytosol] | several | - | Y7U_RS12520 or Y7U_RS15380 | -
Cytidine transport in via proton symport (periplasm) | Cytidine [periplasm] + H+ [periplasm] ⇌ Cytidine [cytosol] + H+ [cytosol] | several | - | Y7U_RS12590 | -
CO2 transporter via diffusion (periplasm) | CO2 [periplasm] ⇌ CO2 [cytosol] | several | - | none (spontaneous) | -
Crotonobetaine transport via ABC system (periplasm) | ATP [cytosol] + Crotonobetaine [periplasm] + H2O [cytosol] → ADP [cytosol] + Crotonobetaine [cytosol] + H+ [cytosol] + Phosphate [cytosol] | several | - | Y7U_RS13920 and Y7U_RS13925 and proX [Y7U_RS13930] | -
Cronobetaine outward transport (H+ antiport) | Crotonobetaine [periplasm] + H+ [periplasm] ⇌ Crotonobetaine [cytosol] + H+ [cytosol] | several | - | Y7U_RS21375 | -
L-carnitine transport via ABC system (periplasm) | ATP [cytosol] + L-Carnitine [periplasm] + H2O [cytosol] → ADP [cytosol] + L-Carnitine [cytosol] + H+ [cytosol] + Phosphate [cytosol] | several | - | Y7U_RS13920 and Y7U_RS13925 and proX [Y7U_RS13930] | -
L-carnitine outward transport (H+ antiport) | L-Carnitine [periplasm] + H+ [periplasm] ⇌ L-Carnitine [cytosol] + H+ [cytosol] | several | - | Y7U_RS21375 | -
Coprogen transport via ABC system (periplasm) | ATP [cytosol] + Coprogen [periplasm] + H2O [cytosol] → ADP [cytosol] + Coprogen [cytosol] + H+ [cytosol] + Phosphate [cytosol] | several | - | Y7U_RS00780 and Y7U_RS00770 and Y7U_RS00775 | -
M-diaminopimelic acid ABC transport (periplasm) | Meso-2,6-Diaminoheptanedioate [periplasm] + ATP [cytosol] + H2O [cytosol] → Meso-2,6-Diaminoheptanedioate [cytosol] + ADP [cytosol] + H+ [cytosol] + Phosphate [cytosol] | several | - | - | -
Butanesulfonate transport via ABC system (periplasm) | ATP [cytosol] + Butanesulfonate [periplasm] + H2O [cytosol] → ADP [cytosol] + Butanesulfonate [cytosol] + H+ [cytosol] + Phosphate [cytosol] | several | - | (Y7U_RS04860 and ssuB [Y7U_RS04845] and ssuC [Y7U_RS04850]) or (tauA [Y7U_RS01880] and tauB [Y7U_RS01885] and Y7U_RS01890) | -
Dihydroxyacetone transport via facilitated diffusion (periplasm) | Dihydroxyacetone [periplasm] ⇌ Dihydroxyacetone [cytosol] | several | - | - | -
Deoxyadenosine transport in via proton symport (periplasm) | Deoxyadenosine [periplasm] + H+ [periplasm] → Deoxyadenosine [cytosol] + H+ [cytosol] | several | - | Y7U_RS15380 or Y7U_RS12520 | -
Deoxyguanosine transport in via proton symport (periplasm) | Deoxyguanosine [periplasm] + H+ [periplasm] → Deoxyguanosine [cytosol] + H+ [cytosol] | several | - | Y7U_RS15380 | -
Dimethyl sulfoxide transport via diffusion (periplasm) | Dimethyl sulfoxide [periplasm] ⇌ Dimethyl sulfoxide [cytosol] | several | - | none (spontaneous) | -
Deoxycytidine transport in via proton symport (periplasm) | Deoxycytidine [periplasm] + H+ [periplasm] → Deoxycytidine [cytosol] + H+ [cytosol] | several | - | Y7U_RS12520 or Y7U_RS15380 | -
Deoxyinosine transport in via proton symport (periplasm) | Deoxyinosine [periplasm] + H+ [periplasm] → Deoxyinosine [cytosol] + H+ [cytosol] | several | - | Y7U_RS15380 | -
D-serine transport in via proton symport (periplasm) | H+ [periplasm] + D-Serine [periplasm] → H+ [cytosol] + D-Serine [cytosol] | several | - | Y7U_RS21895 | -
D-alanine transport in via proton symport (periplasm) | D-Alanine [periplasm] + H+ [periplasm] → D-Alanine [cytosol] + H+ [cytosol] | several | - | Y7U_RS21895 | -
Deoxyuridine transport in via proton symport (periplasm) | Deoxyuridine [periplasm] + H+ [periplasm] → Deoxyuridine [cytosol] + H+ [cytosol] | several | - | Y7U_RS15380 or Y7U_RS12520 | -
Ethanolamine transport in via proton symport | Ethanolamine [periplasm] + H+ [periplasm] → Ethanolamine [cytosol] + H+ [cytosol] | several | - | - | -
Ethanol reversible transport via diffusion (periplasm) | Ethanol [periplasm] ⇌ Ethanol [cytosol] | several | - | none (spontaneous) | -
Formaldehyde transport via diffusion (periplasm) | Formaldehyde [periplasm] ⇌ Formaldehyde [cytosol] | several | - | none (spontaneous) | -
Ethanesulfonate transport via ABC system (periplasm) | ATP [cytosol] + Ethanesulfonate [periplasm] + H2O [cytosol] → ADP [cytosol] + Ethanesulfonate [cytosol] + H+ [cytosol] + Phosphate [cytosol] | several | - | Y7U_RS04860 and ssuB [Y7U_RS04845] and ssuC [Y7U_RS04850] | -
Fructose-6-phosphate transport via phosphate antiport (periplasm) | D-Fructose 6-phosphate [periplasm] + 2 Phosphate [cytosol] → D-Fructose 6-phosphate [cytosol] + 2 Phosphate [periplasm] | several | - | uhpT [Y7U_RS18770] | -
Fumarate transport via proton symport (3 H) (periplasm) | Fumarate [periplasm] + 3 H+ [periplasm] → Fumarate [cytosol] + 3 H+ [cytosol] | several | - | Y7U_RS21530 or Y7U_RS21445 or Y75_p0610 | -
Enterochelin transport (secretion) | Enterochelin [cytosol] + H+ [periplasm] → Enterochelin [periplasm] + H+ [cytosol] | several | - | Y7U_RS03075 | -
D-fructose transport via PEP:Pyr PTS (periplasm) | D-Fructose [periplasm] + Phosphoenolpyruvate [cytosol] → D-Fructose 1-phosphate [cytosol] + Pyruvate [cytosol] | several | - | Y7U_RS11325 and Y7U_RS11335 and Y7U_RS12640 and Y7U_RS12645 | -
Fructose transport via PEP:Pyr PTS (f6p generating) (periplasm) | D-Fructose [periplasm] + Phosphoenolpyruvate [cytosol] → D-Fructose 6-phosphate [cytosol] + Pyruvate [cytosol] | several | - | Y7U_RS09525 and Y7U_RS09530 and Y7U_RS09535 and Y7U_RS12640 and Y7U_RS12645 | -
Fumarate transport via proton symport (2 H) (periplasm) | Fumarate [periplasm] + 2 H+ [periplasm] → Fumarate [cytosol] + 2 H+ [cytosol] | several | - | Y7U_RS19525 | -
Choline transport via proton symport (periplasm) | Choline [periplasm] + H+ [periplasm] → Choline [cytosol] + H+ [cytosol] | several | - | Y7U_RS01625 or Y7U_RS09440 | -
Choline transport via ABC system (periplasm) | ATP [cytosol] + Choline [periplasm] + H2O [cytosol] → ADP [cytosol] + Choline [cytosol] + H+ [cytosol] + Phosphate [cytosol] | several | - | Y7U_RS11120 and Y7U_RS11125 and Y7U_RS11130 and Y7U_RS11135 | -
Fructoselysine transport via proton symport (periplasm) | Fructoselysine [periplasm] + H+ [periplasm] → Fructoselysine [cytosol] + H+ [cytosol] | several | - | frlA [Y7U_RS20345] | -
D-fructuronate transport via proton symport, reversible (periplasm) | D-Fructuronate [periplasm] + H+ [periplasm] ⇌ D-Fructuronate [cytosol] + H+ [cytosol] | several | - | Y7U_RS22505 | -
L-fucose transport via proton symport (periplasm) | L-Fucose [periplasm] + H+ [periplasm] ⇌ L-Fucose [cytosol] + H+ [cytosol] | several | - | Y7U_RS14555 | -
Sn-glycerol-3-phosphocholine transport via ABC system (periplasm) | ATP [cytosol] + Sn-Glycero-3-phosphocholine [periplasm] + H2O [cytosol] → ADP [cytosol] + Sn-Glycero-3-phosphocholine [cytosol] + H+ [cytosol] + Phosphate [cytosol] | several | - | Y7U_RS19950 and Y7U_RS19945 and ugpC [Y7U_RS19960] and Y7U_RS19955 | -
Sn-glycerol-3-phosphoethanolamine transport via ABC system (periplasm) | ATP [cytosol] + Sn-Glycero-3-phosphoethanolamine [periplasm] + H2O [cytosol] → ADP [cytosol] + Sn-Glycero-3-phosphoethanolamine [cytosol] + H+ [cytosol] + Phosphate [cytosol] | several | - | Y7U_RS19950 and Y7U_RS19945 and ugpC [Y7U_RS19960] and Y7U_RS19955 | -
Sn-glycerol-3-phosphoglycerol transport via ABC system (periplasm) | ATP [cytosol] + Glycerophosphoglycerol [periplasm] + H2O [cytosol] → ADP [cytosol] + Glycerophosphoglycerol [cytosol] + H+ [cytosol] + Phosphate [cytosol] | several | - | Y7U_RS19950 and Y7U_RS19945 and ugpC [Y7U_RS19960] and Y7U_RS19955 | -
Sn-glycerol-3-phosphoethanolamine transport via ABC system (periplasm) | ATP [cytosol] + Sn-Glycero-3-phospho-1-inositol [periplasm] + H2O [cytosol] → ADP [cytosol] + Sn-Glycero-3-phospho-1-inositol [cytosol] + H+ [cytosol] + Phosphate [cytosol] | several | - | Y7U_RS19950 and Y7U_RS19945 and ugpC [Y7U_RS19960] and Y7U_RS19955 | -
Sn-glycerol-3-phosphoserine transport via ABC system (periplasm) | ATP [cytosol] + Glycerophosphoserine [periplasm] + H2O [cytosol] → ADP [cytosol] + Glycerophosphoserine [cytosol] + H+ [cytosol] + Phosphate [cytosol] | several | - | Y7U_RS19950 and Y7U_RS19945 and ugpC [Y7U_RS19960] and Y7U_RS19955 | -
D-glucosamine transport via PEP:Pyr PTS (periplasm) | D-Glucosamine [periplasm] + Phosphoenolpyruvate [cytosol] → D-Glucosamine 6-phosphate [cytosol] + Pyruvate [cytosol] | several | - | Y7U_RS09525 and Y7U_RS09530 and Y7U_RS09535 and Y7U_RS12640 and Y7U_RS12645 | -
Glucose-6-phosphate transport via phosphate antiport (periplasm) | D-Glucose 6-phosphate [periplasm] + 2 Phosphate [cytosol] → D-Glucose 6-phosphate [cytosol] + 2 Phosphate [periplasm] | several | - | uhpT [Y7U_RS18770] | -
D-Glucosamine 6-phosphate transport via phosphate antiport (periplasm) | D-Glucosamine 6-phosphate [periplasm] + 2 Phosphate [cytosol] → D-Glucosamine 6-phosphate [cytosol] + 2 Phosphate [periplasm] | several | - | uhpT [Y7U_RS18770] | -
Glycine transport in via proton symport (periplasm) | Glycine [periplasm] + H+ [periplasm] ⇌ Glycine [cytosol] + H+ [cytosol] | several | - | - | -
Glycolate transport via sodium symport (periplasm) | Glycolate [periplasm] + Sodium [periplasm] → Glycolate [cytosol] + Sodium [cytosol] | several | - | actP [Y7U_RS21145] | -
Glycolate transport via proton symport, reversible (periplasm) | Glycolate [periplasm] + H+ [periplasm] ⇌ Glycolate [cytosol] + H+ [cytosol] | several | - | Y7U_RS15435 | -
Glycerol transport via channel (periplasm) | Glycerol [cytosol] ⇌ Glycerol [periplasm] | several | - | Y7U_RS17405 (can also be spontaneous) | -
D-glucarate transport via proton symport, reversible (periplasm) | D-Glucarate [periplasm] + H+ [periplasm] ⇌ D-Glucarate [cytosol] + H+ [cytosol] | several | - | Y7U_RS16205 or Y7U_RS14490 | -
Glycine transport in via sodium symport (periplasm) | Glycine [periplasm] + Sodium [periplasm] → Glycine [cytosol] + Sodium [cytosol] | several | - | Y7U_RS00040 | -
Glycine betaine transport via ABC system (periplasm) | ATP [cytosol] + Glycine betaine [periplasm] + H2O [cytosol] → ADP [cytosol] + Glycine betaine [cytosol] + H+ [cytosol] + Phosphate [cytosol] | several | - | Y7U_RS11120 and Y7U_RS11125 and Y7U_RS11130 and Y7U_RS11135 | -
D-glycerate transport via proton symport, reversible (periplasm) | (R)-Glycerate [periplasm] + H+ [periplasm] ⇌ (R)-Glycerate [cytosol] + H+ [cytosol] | several | - | Y7U_RS14490 or Y7U_RS16205 | -
L-galactonate transport via proton symport (periplasm) | L-Galactonate [periplasm] + H+ [periplasm] → L-Galactonate [cytosol] + H+ [cytosol] | several | - | Y7U_RS22700 | -
D-galactonate transport via proton symport (periplasm) | D-Galactonate [periplasm] + H+ [periplasm] → D-Galactonate [cytosol] + H+ [cytosol] | several | - | Y7U_RS18630 | -
Galactitol transport via PEP:Pyr PTS (periplasm) | Galactitol [periplasm] + Phosphoenolpyruvate [cytosol] → Galactitol 1-phosphate [cytosol] + Pyruvate [cytosol] | several | - | Y75_p2055 and Y7U_RS10925 and Y7U_RS10920 and Y7U_RS12640 and Y7U_RS12645 | -
Glycine transport in via proton symport (periplasm) | Glycine [periplasm] + H+ [periplasm] → Glycine [cytosol] + H+ [cytosol] | several | - | Y7U_RS21895 or Y7U_RS09440 | -
L-glutamate transport via ABC system (periplasm) | ATP [cytosol] + L-Glutamate [periplasm] + H2O [cytosol] → ADP [cytosol] + L-Glutamate [cytosol] + H+ [cytosol] + Phosphate [cytosol] | several | 3.6.3.21 | Y7U_RS03410 and Y7U_RS03405 and Y7U_RS03400 and artP [Y7U_RS03395] | -
L-glutamate transport via proton symport, reversible (periplasm) | L-Glutamate [periplasm] + H+ [periplasm] ⇌ L-Glutamate [cytosol] + H+ [cytosol] | several | - | Y7U_RS21195 | -
4-aminobutyrate/glutamate antiport (periplasm) | 4-Aminobutanoate [cytosol] + L-Glutamate [periplasm] ⇌ 4-Aminobutanoate [periplasm] + L-Glutamate [cytosol] | several | - | Y7U_RS07835 | -
4-aminobutyrate transport in via proton symport (periplasm) | 4-Aminobutanoate [periplasm] + H+ [periplasm] → 4-Aminobutanoate [cytosol] + H+ [cytosol] | several | - | Y7U_RS13850 | -
D-galactarte transport via proton symport, reversible (periplasm) | D-Galactarate [periplasm] + H+ [periplasm] ⇌ D-Galactarate [cytosol] + H+ [cytosol] | several | - | Y7U_RS14490 or Y7U_RS16205 | -
D-galacturonate transport via proton symport, reversible (periplasm) | D-Galacturonate [periplasm] + H+ [periplasm] ⇌ D-Galacturonate [cytosol] + H+ [cytosol] | several | - | Y7U_RS16050 | -
D-galactose transport via ABC system (periplasm) | ATP [cytosol] + D-Galactose [periplasm] + H2O [cytosol] → ADP [cytosol] + D-Galactose [cytosol] + H+ [cytosol] + Phosphate [cytosol] | several | 3.6.3.17 | (Y7U_RS11225 and Y7U_RS11230 and mglC [Y7U_RS11220]) or (Y7U_RS22005 and Y7U_RS21990 and Y7U_RS21995 and Y7U_RS22000) | -
D-galactose transport in via proton symport (periplasm) | D-Galactose [periplasm] + H+ [periplasm] → D-Galactose [cytosol] + H+ [cytosol] | several | - | Y7U_RS15270 | -
Glycine betaine transport via proton symport (periplasm) | Glycine betaine [periplasm] + H+ [periplasm] → Glycine betaine [cytosol] + H+ [cytosol] | several | - | Y7U_RS09440 or Y7U_RS21375 | -
Sn-Glycerol 2-phosphate transport via ABC system (periplasm) | ATP [cytosol] + Glycerol 2-phosphate [periplasm] + H2O [cytosol] → ADP [cytosol] + Glycerol 2-phosphate [cytosol] + H+ [cytosol] + Phosphate [cytosol] | several | - | Y7U_RS19950 and Y7U_RS19945 and ugpC [Y7U_RS19960] and Y7U_RS19955 | -
Sn-Glycerol 3-phosphate transport via ABC system (periplasm) | ATP [cytosol] + Glycerol 3-phosphate [periplasm] + H2O [cytosol] → ADP [cytosol] + Glycerol 3-phosphate [cytosol] + H+ [cytosol] + Phosphate [cytosol] | several | 3.6.3.20 | Y7U_RS19950 and Y7U_RS19945 and ugpC [Y7U_RS19960] and Y7U_RS19955 | -
Guanine transport via diffusion (periplasm) | Guanine [periplasm] ⇌ Guanine [cytosol] | several | - | - | -
Na+/glutamate symport (periplasm) | L-Glutamate [periplasm] + Sodium [periplasm] → L-Glutamate [cytosol] + Sodium [cytosol] | several | - | Y7U_RS18850 | -
Glyceraldehyde facilitated diffusion (periplasm) | D-Glyceraldehyde [periplasm] ⇌ D-Glyceraldehyde [cytosol] | several | - | Y7U_RS17405 | -
H2s transport (periplasm) | Hydrogen sulfide [cytosol] → Hydrogen sulfide [periplasm] | several | - | none (spontaneous) | -
Glycerol-3-phosphate : phosphate antiporter (periplasm) | Glycerol 3-phosphate [periplasm] + Phosphate [cytosol] → Glycerol 3-phosphate [cytosol] + Phosphate [periplasm] | several | - | glpT [Y7U_RS11730] | -
Hydrogen transport diffusion (periplasm) | Hydrogen [periplasm] ⇌ Hydrogen [cytosol] | several | - | none (spontaneous) | -
Guanine transport in via proton symport (periplasm) | Guanine [periplasm] + H+ [periplasm] → Guanine [cytosol] + H+ [cytosol] | several | - | Y7U_RS18845 | -
Guanosine transport in via proton symport (periplasm) | Guanosine [periplasm] + H+ [periplasm] → Guanosine [cytosol] + H+ [cytosol] | several | - | Y7U_RS15380 | -
D-glucose transport in via proton symport (periplasm) | D-Glucose [periplasm] + H+ [periplasm] → D-Glucose [cytosol] + H+ [cytosol] | several | - | Y7U_RS15270 | -
D-gluconate transport via proton symport, reversible (periplasm) | D-Gluconate [periplasm] + H+ [periplasm] ⇌ D-Gluconate [cytosol] + H+ [cytosol] | several | - | Y7U_RS22505 or Y7U_RS20025 or Y7U_RS20120 or Y7U_RS22170 | -
3-(3-hydroxyphenyl)propionate transport via proton symport, reversible (periplasm) | 3-(3-hydroxy-phenyl)propionate [periplasm] + H+ [periplasm] ⇌ 3-(3-hydroxy-phenyl)propionate [cytosol] + H+ [cytosol] | several | - | Y7U_RS01820 | -
D-glucuronate transport via proton symport, reversible (periplasm) | D-Glucuronate [periplasm] + H+ [periplasm] ⇌ D-Glucuronate [cytosol] + H+ [cytosol] | several | - | Y7U_RS17490 or Y7U_RS16050 | -
Hexanoate transport via proton symport, reversible (periplasm) | H+ [periplasm] + Hexanoate (n-C6:0) [periplasm] ⇌ H+ [cytosol] + Hexanoate (n-C6:0) [cytosol] | several | - | Y7U_RS11640 | -
D-glucose transport via ABC system (periplasm) | ATP [cytosol] + D-Glucose [periplasm] + H2O [cytosol] → ADP [cytosol] + D-Glucose [cytosol] + H+ [cytosol] + Phosphate [cytosol] | several | 3.6.3.17 | Y7U_RS11225 and Y7U_RS11230 and mglC [Y7U_RS11220] | -
H2O transport via diffusion (periplasm) | H2O [periplasm] ⇌ H2O [cytosol] | several | - | Y7U_RS04545 (can also be spontaneous) | -
3-hydroxycinnamic acid transport via proton symport, reversible (periplasm) | 3-hydroxycinnamic acid [periplasm] + H+ [periplasm] ⇌ 3-hydroxycinnamic acid [cytosol] + H+ [cytosol] | several | - | Y7U_RS01820 | -
L-idonate transport via proton symport, reversible (periplasm) | H+ [periplasm] + L-Idonate [periplasm] ⇌ H+ [cytosol] + L-Idonate [cytosol] | several | 3.6.3 | Y7U_RS22170 | -
Inosine transport in via proton symport (periplasm) | H+ [periplasm] + Inosine [periplasm] → H+ [cytosol] + Inosine [cytosol] | several | - | Y7U_RS15380 | -
Inosine transport in via proton symport (periplasm) | H+ [periplasm] + Inosine [periplasm] ⇌ H+ [cytosol] + Inosine [cytosol] | several | - | Y7U_RS12590 | -
Isethionate transport via ABC system (periplasm) | ATP [cytosol] + H2O [cytosol] + Isethionic acid [periplasm] → ADP [cytosol] + H+ [cytosol] + Isethionic acid [cytosol] + Phosphate [cytosol] | several | - | (tauA [Y7U_RS01880] and tauB [Y7U_RS01885] and Y7U_RS01890) or (Y7U_RS04860 and ssuB [Y7U_RS04845] and ssuC [Y7U_RS04850]) | -
L-histidine transport via ABC system (periplasm) | ATP [cytosol] + H2O [cytosol] + L-Histidine [periplasm] → ADP [cytosol] + H+ [cytosol] + L-Histidine [cytosol] + Phosphate [cytosol] | several | 3.6.3.21 | Y7U_RS12095 and Y7U_RS12085 and Y7U_RS12080 and Y7U_RS12090 | -
L-histidine reversible transport via proton symport (periplasm) | H+ [periplasm] + L-Histidine [periplasm] ⇌ H+ [cytosol] + L-Histidine [cytosol] | several | - | Y7U_RS00570 | -
KDO(2)-lipid IV A transport via ABC system (periplasm) | ATP [cytosol] + H2O [cytosol] + KDO(2)-lipid IV(A) [cytosol] → ADP [cytosol] + H+ [cytosol] + KDO(2)-lipid IV(A) [periplasm] + Phosphate [cytosol] | several | - | Y7U_RS04745 | -
L-isoleucine transport via ABC system (periplasm) | ATP [cytosol] + H2O [cytosol] + L-Isoleucine [periplasm] → ADP [cytosol] + H+ [cytosol] + L-Isoleucine [cytosol] + Phosphate [cytosol] | several | - | livF [Y7U_RS19935] and livG [Y7U_RS19930] and Y7U_RS19920 and Y7U_RS19900 and livM [Y7U_RS19925] | -
L-isoleucine reversible transport via proton symport (periplasm) | H+ [periplasm] + L-Isoleucine [periplasm] ⇌ H+ [cytosol] + L-Isoleucine [cytosol] | several | - | Y7U_RS02065 | -
L-homoserineserine efflux via proton symport | H+ [periplasm] + L-Homoserine [cytosol] → H+ [cytosol] + L-Homoserine [periplasm] | several | - | Y7U_RS04230 or rhtB [Y7U_RS17935] | -
Lipoate transport via proton symport (periplasm) | H+ [periplasm] + Lipoate [periplasm] → H+ [cytosol] + Lipoate [cytosol] | several | - | - | -
Indole transport via proton symport, reversible (periplasm) | H+ [periplasm] + Indole [periplasm] ⇌ H+ [cytosol] + Indole [cytosol] | several | - | Y7U_RS16375 | -
Na+/myo-inositol symporter (periplasm) | Myo-Inositol [periplasm] + Sodium [periplasm] → Myo-Inositol [cytosol] + Sodium [cytosol] | several | - | Y7U_RS18690 | -
L-lactate reversible transport via proton symport (periplasm) | H+ [periplasm] + L-Lactate [periplasm] ⇌ H+ [cytosol] + L-Lactate [cytosol] | several | - | Y7U_RS15435 | -
L-leucine transport via ABC system (periplasm) | ATP [cytosol] + H2O [cytosol] + L-Leucine [periplasm] → ADP [cytosol] + H+ [cytosol] + L-Leucine [cytosol] + Phosphate [cytosol] | several | - | (livF [Y7U_RS19935] and livG [Y7U_RS19930] and Y7U_RS19920 and Y7U_RS19900 and livM [Y7U_RS19925]) or (livF [Y7U_RS19935] and livG [Y7U_RS19930] and Y7U_RS19920 and Y7U_RS19915 and livM [Y7U_RS19925]) | -
L-leucine reversible transport via proton symport (periplasm) | H+ [periplasm] + L-Leucine [periplasm] ⇌ H+ [cytosol] + L-Leucine [cytosol] | several | - | Y7U_RS02065 | -
L-alanyl-D-glutamate transport in via proton symport (periplasm) | L-alanine-D-glutamate [periplasm] + H+ [periplasm] → L-alanine-D-glutamate [cytosol] + H+ [cytosol] | several | - | tppB [Y7U_RS08570] or tppB [Y7U_RS19710] or Y7U_RS21490 or Y7U_RS03680 | -
L-alanyl-L-glutamate transport in via proton symport (periplasm) | L-alanine-L-glutamate [periplasm] + H+ [periplasm] → L-alanine-L-glutamate [cytosol] + H+ [cytosol] | several | - | tppB [Y7U_RS08570] or tppB [Y7U_RS19710] or Y7U_RS21490 or Y7U_RS03680 | -
D-Malate transport via proton symport (2 H) (periplasm) | 2 H+ [periplasm] + D-Malate [periplasm] → 2 H+ [cytosol] + D-Malate [cytosol] | several | - | Y7U_RS19525 | -
D-glucose transport via PEP:Pyr PTS (periplasm) | D-Glucose [periplasm] + Phosphoenolpyruvate [cytosol] → D-Glucose 6-phosphate [cytosol] + Pyruvate [cytosol] | several | - | (Y7U_RS12650 and Y7U_RS08495 and Y7U_RS12640 and Y7U_RS12645) or (Y7U_RS12650 and Y7U_RS05745 and Y7U_RS12640 and Y7U_RS12645) or (Y7U_RS09525 and Y7U_RS09530 and Y7U_RS09535 and Y7U_RS12640 and Y7U_RS12645) | -
L-Lyxose transport via proton symport (periplasm) | H+ [periplasm] + L-Lyxose [periplasm] → H+ [cytosol] + L-Lyxose [cytosol] | several | - | Y7U_RS17505 | -
Maltohexaose transport via ABC system (periplasm) | ATP [cytosol] + H2O [cytosol] + Maltohexaose [periplasm] → ADP [cytosol] + H+ [cytosol] + Maltohexaose [cytosol] + Phosphate [cytosol] | several | - | malE [Y7U_RS20965] and malF [Y7U_RS20960] and malG [Y7U_RS20955] and Y7U_RS20975 | -
Maltopentaose transport via ABC system (periplasm) | ATP [cytosol] + H2O [cytosol] + Maltopentaose [periplasm] → ADP [cytosol] + H+ [cytosol] + Maltopentaose [cytosol] + Phosphate [cytosol] | several | - | malE [Y7U_RS20965] and malF [Y7U_RS20960] and malG [Y7U_RS20955] and Y7U_RS20975 | -
Maltotriose transport via ABC system (periplasm) | ATP [cytosol] + H2O [cytosol] + Maltotriose [periplasm] → ADP [cytosol] + H+ [cytosol] + Maltotriose [cytosol] + Phosphate [cytosol] | several | 3.6.3 | malE [Y7U_RS20965] and malF [Y7U_RS20960] and malG [Y7U_RS20955] and Y7U_RS20975 | -
Maltotetraose transport via ABC system (periplasm) | ATP [cytosol] + H2O [cytosol] + Maltotetraose [periplasm] → ADP [cytosol] + H+ [cytosol] + Maltotetraose [cytosol] + Phosphate [cytosol] | several | 3.6.3 | malE [Y7U_RS20965] and malF [Y7U_RS20960] and malG [Y7U_RS20955] and Y7U_RS20975 | -
Methanol reversible transport via diffusion (periplasm) | Methanol [periplasm] ⇌ Methanol [cytosol] | several | - | none (spontaneous) | -
L-methionine S-oxide transport via ABC system (periplasm) | ATP [cytosol] + H2O [cytosol] + L-Methionine Sulfoxide [periplasm] → ADP [cytosol] + H+ [cytosol] + L-Methionine Sulfoxide [cytosol] + Phosphate [cytosol] | several | - | - | -
L-methionine R-oxide transport via ABC system (periplasm) | ATP [cytosol] + H2O [cytosol] + L-methionine-R-sulfoxide [periplasm] → ADP [cytosol] + H+ [cytosol] + L-methionine-R-sulfoxide [cytosol] + Phosphate [cytosol] | several | - | - | -
Mannose-6-phosphate transport via phosphate antiport (periplasm) | D-Mannose 6-phosphate [periplasm] + 2 Phosphate [cytosol] → D-Mannose 6-phosphate [cytosol] + 2 Phosphate [periplasm] | several | - | uhpT [Y7U_RS18770] | -

Subsystem: Transport, Inner Membrane